MNXR133466: reaction in the MetaNetX namespace

Reaction: protoporphyrin IX (MNXM1364476) + Zn(2+) (MNXM729215) = Zinc protoporphyrin-9 (MNXM741145)
Mass and charge balanced.
EC numbers: 4.99.1.1 (Transferred entry: 4.98.1.1)

The same reaction in each source database:
- SABIO-RK 7777: Zn2+ + Protoporphyrin = 2 H+ + Zinc protoporphyrin-9
